mycosporine glycine (cpd34617) in ModelSEED biochemistry

formula C10H14NO6, charge -1, mass 244.224; SMILES COC1=C(NCC(=O)[O-])C[C@@](O)(CO)CC1=O; InChIKey XZQILKYKJYHEHD-JTQLQIEISA-M

MetaCyc CPD-18777

Formed in:
- ATP + Glycine + (S)-4-deoxygadusol => ADP + Phosphate + H+ + mycosporine glycine (rxn44439)
Consumed in:
- (L-Seryl)adenylate + mycosporine glycine => AMP + 3 H+ + shinorine (rxn42078)
- ATP + L-Serine + mycosporine glycine => PPi + AMP + 2 H+ + shinorine (rxn48262)